ATAD3A (ATPase family AAA domain containing 3A)
Homo sapiens, PhosphoSitePlus regulatory sites

Protein type: Mitochondrial
UniProt: Q9NVI7

Modified sites with a known effect (1):
- K135 acetylation: ARAQYQDkLARQRYE | domain ATAD3_N | function: molecular association, regulation; activity, inhibited | protein binding: ATAD3A (disrupted) | note: dimerization of ATAD3A is promoted by deacetylation of ATAD3A and Drp1-mediated mitochondrial fragmentation | PMID 30914652
